Short stature, microcephaly, and endocrine dysfunction
KEGG disease H02578
Category: Congenital malformation

Short stature, microcephaly, and endocrine dysfunction (SSMED) is one of the microcephalic primordial dwarfism characterized by severe postnatal growth failure, microcephaly, gonadal failure, metabolic syndrome, and possibly tumor predisposition. It has been reported that mutations in XRCC4 cause this disease. XRCC4 plays a critical role in non-homologous end-joining DNA repair.

Genes:
  XRCC4 (X-ray repair cross complementing 4)

Pathways:
  Non-homologous end-joining (hsa03450)

Networks:
  Double-strand break repair (nt06506)

Classification:
  Human diseases in ICD-11 classification > 20 Developmental anomalies > Multiple developmental anomalies or syndromes > LD2F  Syndromes with multiple structural anomalies, without predominant body system involvement
  Pathway-based classification of diseases > Replication, repair and transcription > nt06506  Double-strand break repair

Cross-references:
  ICD-11: LD2F.Y
  OMIM: 616541

References:
  de Bruin C et al. An XRCC4 splice mutation associated with severe short stature, gonadal failure, and early-onset metabolic syndrome. J Clin Endocrinol Metab 100:E789-98 (2015) doi:10.1210/jc.2015-1098
  Murray JE et al. Mutations in the NHEJ component XRCC4 cause primordial dwarfism. Am J Hum Genet 96:412-24 (2015) doi:10.1016/j.ajhg.2015.01.013
